Equation: thiamine + H2O = 5-(2-hydroxyethyl)-4-methylthiazole + 4-amino-5-hydroxymethyl-2-methylpyrimidine + H(+)
Participants:
- thiamine [thiamine(1+)]: CHEBI:18385; formula C12H17N4OS, charge 1; SMILES Cc1ncc(C[n+]2csc(CCO)c2C)c(N)n1
- H2O [water]: CHEBI:15377; formula H2O, charge 0; SMILES O
- 5-(2-hydroxyethyl)-4-methylthiazole: CHEBI:17957; formula C6H9NOS, charge 0; SMILES Cc1ncsc1CCO
- 4-amino-5-hydroxymethyl-2-methylpyrimidine: CHEBI:16892; formula C6H9N3O, charge 0; SMILES Cc1ncc(CO)c(N)n1
- H(+) [hydron]: CHEBI:15378; formula H, charge 1; SMILES [H+]
Reaction SMILES (left to right): CC1=NC=C(C[N+]2=CSC(CCO)=C2C)C(N)=N1.[H]O[H]>>CC1=C(CCO)SC=N1.CC1=NC=C(CO)C(N)=N1.[H+]
Status: approved, chemically balanced.

Enzymes curated in Swiss-Prot (18 proteins, 18 organisms):
- Bacillus subtilis (strain 168): tenA (P25052; experimental; PMID:17618314)
- Saccharomyces cerevisiae (strain ATCC 204508 / S288c) (Baker's yeast): THI20 (Q08224; physiological direction left-to-right; experimental; PMID:15967475)
- Staphylococcus aureus (strain MRSA252): tenA (Q6GEY1; experimental; PMID:24311574)
- Zea mays (Maize): TENA2 (B6TPF2; experimental; PMID:25014715)
- Halalkalibacterium halodurans (strain ATCC BAA-125 / DSM 18197 / FERM 7344 / JCM 9153 / C-125) (Bacillus halodurans): tenA (Q9K9G8; by similarity)
- Staphylococcus aureus (strain COL): tenA (Q5HEA5; by similarity)
- Staphylococcus aureus (strain MSSA476): tenA (Q6G7L6; by similarity)
- Staphylococcus aureus (strain MW2): tenA (Q7A0C8; by similarity)
- Staphylococcus aureus (strain Mu50 / ATCC 700699): tenA (Q99SG3; by similarity)
- Staphylococcus aureus (strain N315): tenA (Q7A4F3; by similarity)
- Staphylococcus aureus (strain NCTC 8325 / PS 47): tenA (Q2FWG0; by similarity)
- Staphylococcus aureus (strain USA300): tenA (Q2FF32; by similarity)
- Staphylococcus aureus (strain bovine RF122 / ET3-1): tenA (Q2YUL0; by similarity)
- Staphylococcus carnosus (strain TM300): tenA (O54496; by similarity)
- Staphylococcus epidermidis (strain ATCC 12228 / FDA PCI 1200): tenA (Q8CNK1; by similarity)
- Staphylococcus epidermidis (strain ATCC 35984 / DSM 28319 / BCRC 17069 / CCUG 31568 / BM 3577 / RP62A): tenA (Q5HMC7; by similarity)
- Staphylococcus haemolyticus (strain JCSC1435): tenA (Q4L7X6; by similarity)
- Staphylococcus saprophyticus subsp. saprophyticus (strain ATCC 15305 / DSM 20229 / NCIMB 8711 / NCTC 7292 / S-41): tenA (Q49Z42; by similarity)

Literature: PMID:25014715, PMID:18054064, PMID:15709744, PMID:15858269, PMID:19780837, PMID:17618314, PMID:21904031

Enzyme classification: EC 3.5.99.2, aminopyrimidine aminohydrolase
Gene Ontology function: GO:0050334 thiaminase activity
Cross-references: MetaCyc THIAMINASE-RXN; KEGG R02133
Rhea entry RHEA:17509.
